MNXR157675: Galactolipid galactosyltransferase(16:1(9Z)/16:0)

Reaction: 1,2-Diacyl-sn-glycerol(14:0/16:2(9Z,12Z)) (MNXM1091500) + Digalactosyl-diacylglycerol(16:1(9Z)/16:0) (MNXM1092839) = 1,2-Diacyl-3-O-galactosyl-sn-glycerol(14:0/16:2(9Z,12Z)) (MNXM1093364) + 1,2-Diacyl-3-O-galactosyl-sn-glycerol(16:1(9Z)/16:0) (MNXM1093366)
Not balanced or not checked.
Compounds:
- 1,2-Diacyl-sn-glycerol(14:0/16:2(9Z,12Z)) (MNXM1091500; biggM:12dgr140162n4)
- Digalactosyl-diacylglycerol(16:1(9Z)/16:0) (MNXM1092839; biggM:dgdg1619Z160)
- 1,2-Diacyl-3-O-galactosyl-sn-glycerol(14:0/16:2(9Z,12Z)) (MNXM1093364; biggM:mgdg140162n4)
- 1,2-Diacyl-3-O-galactosyl-sn-glycerol(16:1(9Z)/16:0) (MNXM1093366; biggM:mgdg1619Z160)

The same reaction in each source database:
- BiGG GGGT_HDE_PALM_9_h (Galactolipid galactosyltransferase(16:1(9Z)/16:0)): Digalactosyl-diacylglycerol(16:1(9Z)/16:0) + 1,2-Diacyl-sn-glycerol(14:0/16:2(9Z,12Z)) = 1,2-Diacyl-3-O-galactosyl-sn-glycerol(16:1(9Z)/16:0) + 1,2-Diacyl-3-O-galactosyl-sn-glycerol(14:0/16:2(9Z,12Z))
